Pathway figure: Sphingolipids as targets for treatment of fungal infections
Paper: Sphingolipids as targets for treatment of fungal infections. Rodrigo Rollin-Pinheiro, et al. Future Med Chem. 2016 Aug;8(12):1469-1484. PMC5558548, Figure 5.
Text mining of the figure suggests these Homo sapiens genes: TRIT1, KDR, HM13, SMS, UBR5, AGXT, MIP, CER1, PC, ANK1, SGPL1, CERK, UGT8

Caption: Metabolic pathways for (A) mammals and (B) fungi are shown. Glucocerebrosidases can metabolize complex glycolipids, represent by dotted arrow. Sphingolipidbiosynthetic pathway inhibitors are shown in bold italic. These are: Myriocin (SPT inhibitor); Fumonisin B1 (CERS inhibitor); THI (2-acetyl-5-tetrahydroxybutyl imidazole, SPL inhibitor); PDMP (D-threo-1-phenyl-2-decanoylamino-3-morpholino-1-propanol, GCS inhibitor); Aureobasidin A (SM synthesis and IPC synthaseinhibitor), Scyphostatin (inhibitor of neutral sphingomyelinase), Australifungin (fungal CERS inhibitor), BHBM(N′-(3-bromo-2-hydroxybenzylidene)-2-methylbenzohydrazide, GlcCer biosynthesis inhibitor) and D0 (3-bromo-N′-(3-bromo-4-hydroxybenzylidene) benzohydrazide, GlcCer biosynthesis inhibitor). ASA: Arylsulfatase A; CDase: Ceramidase; CERS: Ceramide synthase; CERK: Ceramidekinase; CGT: Ceramide galactosyltransferase; CST: Cerebroside sulfotransferase; DES: Desaturase; GCS: Glucosylceramide synthase; HYD: Sphingolipid hydroxylases; IPCS: Inositol phosphorylceramide synthase; IPT: Inositol phosphoryl transferase; ISC: Inositol sphingolipidphospholipase C; KSR: 3-ketosphinganine reductase; LCS: Lactosylceramide synthase; MIPCS: Mannosylinositol phosphorylceramide synthase; SK: Sphingosine kinase; SPL: Sphingosine-1-phosphate lyase; SMase: Sphingomyelinase; SMS: Sphingomyelin synthase; SMT: Sphingolipid methyltransferase; SPP: Sphingosine-1-phosphatephosphatase; SPT: Serine palmitoyl transferase.
